plaa, phospholipase A2-activating protein (Danio rerio)
=======================================================

Lipid-related gene in the LIPID MAPS Proteome Database (LMP011558). Gene ID 324855. UniProt Q7SXM2.

Synonyms: cb623; zgc:56568; zgc:66193; wu:fc45d08; wu:fi33e06
KEGG pathways: Protein processing in endoplasmic reticulum
Domains: PLAA family ubiquitin binding, PFU; PUL; WD40-repeat-containing domain; WD40/YVTN repeat-like-containing domain; WD40_repeat